L-alanine degradation via transaminase pathway in Xenopus laevis (African clawed frog)

Class: Amino-acid degradation

Sub-pathway: pyruvate from L-alanine
Step 1 of 1: Alanine aminotransferase 2, gene gpt2, UniProt Q6GM82, EC 2.6.1.2
  L-alanine + 2-oxoglutarate = pyruvate + L-glutamate [RHEA:19453]
  Cofactors: pyridoxal 5'-phosphate
  Evidence for the pathway: by similarity
